Organism: Homo sapiens

Subunits
BRCA1-associated RING domain protein 1 (BARD1, UniProt Q99728), EC 6.3.2.-. Probable E3 ubiquitin-protein ligase. The BRCA1-BARD1 heterodimer specifically mediates the formation of 'Lys-6'-linked polyubiquitin chains and coordinates a diverse range of cellular pathways such as DNA damage repair, ubiquitination and transcriptional regulation to maintain genomic stability. Plays a central role in the control of the cell cycle in response to DNA damage. Acts by mediating ubiquitin E3 ligase activity that is required for its tumor suppressor function. Also forms a heterodimer with CSTF1/CSTF-50 to modulate mRNA processing and RNAP II stability by inhibiting pre-mRNA 3' cleavage.
Breast cancer type 1 susceptibility protein (BRCA1, UniProt P38398), EC 6.3.2.-. E3 ubiquitin-protein ligase that specifically mediates the formation of 'Lys-6'-linked polyubiquitin chains and plays a central role in DNA repair by facilitating cellular responses to DNA damage. It is unclear whether it also mediates the formation of other types of polyubiquitin chains. The E3 ubiquitin-protein ligase activity is required for its tumor suppressor function. The BRCA1-BARD1 heterodimer coordinates a diverse range of cellular pathways such as DNA damage repair, ubiquitination and transcriptional regulation to maintain genomic stability. Regulates centrosomal microtubule nucleation. Required for normal cell cycle progression from G2 to mitosis. Required for appropriate cell cycle arrests after ionizing irradiation in both the S-phase and the G2 phase of the cell cycle. Involved in transcriptional regulation of P21 in response to DNA damage. Required for FANCD2 targeting to sites of DNA damage. May function as a transcriptional regulator. Inhibits lipid synthesis by binding to inactive phosphorylated ACACA and preventing its dephosphorylation. Contributes to homologous recombination repair (HRR) via its direct interaction with PALB2, fine-tunes recombinational repair partly through its modulatory role in the PALB2-dependent loading of BRCA2-RAD51 repair machinery at DNA breaks. Component of the BRCA1-RBBP8 complex which regulates CHEK1 activation and controls cell cycle G2/M checkpoints on DNA damage via BRCA1-mediated ubiquitination of RBBP8.
Cleavage stimulation factor subunit 2 (CSTF2, UniProt P33240). One of the multiple factors required for polyadenylation and 3'-end cleavage of mammalian pre-mRNAs. This subunit is directly involved in the binding to pre-mRNAs (By similarity).

Enzyme or complex: BARD1-BRCA1-CSTF64 complex